Reaction: sucrose = beta-D-glucose
Not balanced or not checked.

The same reaction in each source database:
- ModelSEED: Sucrose = beta-D-Glucose

Names: Sucrose:2,1-beta-D-fructan 1-beta-D-fructosyltransferase; R04194; beta-2,6-fructan:D-glucose 1-fructosyltransferase; beta-2,6-fructosyltransferase; levansucrase; sucrose 6-fructosyltransferase; sucrose:(2->6)-beta-D-fructan 6-beta-D-fructosyltransferase; sucrose:2,6-beta-D-fructan 6-beta-D-fructosyltransferase; sucrose:[6)-beta-D-fructofuranosyl-(2->]n alpha-D-glucopyranoside 6-beta-D-fructosyltransferase; LEVANSUCRASE-RXN.e; inulosucrase
EC numbers: 2.4.1.10 (levansucrase); 2.4.1.9 (inulosucrase)
Source identifiers: ModelSEED rxn15452, ModelSEED rxn20033
MetaNetX MNXR173370
